MNXR205523: reaction in the MetaNetX namespace

Reaction: (6Z,9Z,12Z)-octadecatrienoyl-CoA (MNXM1104071) + FAD (MNXM1364149) = FADH2 (MNXM1105762) + 2E,6Z,9Z,12Z-octadecatetraenoyl-CoA (MNXM1560320) + 2 H(+) (MNXM1)
Mass and charge balanced.
Compounds:
- (6Z,9Z,12Z)-octadecatrienoyl-CoA (MNXM1104071; chebi:57363), C39H60N7O17P3S, charge -4, SMILES CCCCC/C=C\C/C=C\C/C=C\CCCCC(=O)SCCNC(=O)CCNC(=O)[C@H](O)C(C)(C)COP(=O)([O-])OP(=O)([O-])OC[C@H]1O[C@@H](N2C=NC3=C2N=CN=C3N)[C@H](O)[C@@H]1OP(=O)([O-])[O-]
- FAD (MNXM1364149; chebi:57692), C27H33N9O15P2, charge 0, SMILES CC1=CC2=C(C=C1C)N(C[C@H](O)[C@H](O)[C@H](O)COP(=O)(O)OP(=O)(O)OC[C@H]1O[C@@H](N3C=NC4=C3N=CN=C4N)[C@H](O)[C@@H]1O)C1=NC(=O)NC(=O)C1=N2
- FADH2 (MNXM1105762; chebi:58307), C27H33N9O15P2, charge -2, SMILES CC1=CC2=C(C=C1C)N(C[C@H](O)[C@H](O)[C@H](O)COP(=O)([O-])OP(=O)([O-])OC[C@H]1O[C@@H](N3C=NC4=C3N=CN=C4N)[C@H](O)[C@@H]1O)C1=C(N2)C(=O)NC(=O)N1
- 2E,6Z,9Z,12Z-octadecatetraenoyl-CoA (MNXM1560320; vmhM:CE2437), C39H58N7O17P3S, charge -4, SMILES CCCCCC=CCC=CCC=CCCC=CC(=O)SCCN=C([O-])CCN=C([O-])C(O)C(C)(C)COP(=O)(O)OP(=O)(O)OCC1OC(N2C=NC3=C(N)N=CN=C32)C(O)C1OP(=O)([O-])[O-]
- H(+) (MNXM1; mnx:PROTON), H, charge 1, SMILES [H+]

The same reaction in each source database:
- VMH HMR_3452: Flavin adenine dinucleotide oxidized + gamma-linolenoyl-CoA(4-) => Flavin adenine dinucleotide reduced + 2E,6Z,9Z,12Z-octadecatetraenoyl-CoA
